fgfrl1a (ZFIN:ZDB-GENE-040128-2)
Organism: Danio rerio
Type: Gene Ontology causal activity model

Annotated activities:
- fgfrl1a acts causally upstream of or within third ventricle development [mutant phenotype: PMID 17011755]
- fgfrl1a acts causally upstream of or within swim bladder development [mutant phenotype: PMID 17011755]
- fgfrl1a acts causally upstream of or within eye morphogenesis [mutant phenotype: PMID 17011755]
- fgfrl1a acts causally upstream of or within cartilage development [genetic interaction: PMID 17011755]
- fgfrl1a acts causally upstream of or within digestive tract development [mutant phenotype: PMID 17011755]
- fgfrl1a acts causally upstream of or within not neural crest cell migration [mutant phenotype: PMID 17011755]
- fgfrl1a acts causally upstream of or within lateral ventricle development [mutant phenotype: PMID 17011755]
- fgfrl1a acts causally upstream of or within fourth ventricle development [mutant phenotype: PMID 17011755]
- fgfrl1a has protein binding [physical interaction: PMID 18296487]
Other statements:
- fgfrl1a (located in membrane) [sequence similarity: PMID 15652159]